Dimethylallyl diphosphate biosynthesis in Wigglesworthia glossinidia brevipalpis

Class: Isoprenoid biosynthesis

Sub-pathway: dimethylallyl diphosphate from (2E)-4-hydroxy-3-methylbutenyl diphosphate
Step 1 of 1: 4-hydroxy-3-methylbut-2-enyl diphosphate reductase, gene ispH (WIGBR2920), UniProt Q8D2R2, EC 1.17.7.4
  isopentenyl diphosphate + 2 oxidized [2Fe-2S]-[ferredoxin] + H2O = (2E)-4-hydroxy-3-methylbut-2-enyl diphosphate + 2 reduced [2Fe-2S]-[ferredoxin] + 2 H(+) [RHEA:24488]
  dimethylallyl diphosphate + 2 oxidized [2Fe-2S]-[ferredoxin] + H2O = (2E)-4-hydroxy-3-methylbut-2-enyl diphosphate + 2 reduced [2Fe-2S]-[ferredoxin] + 2 H(+) [RHEA:24825]
  Cofactors: [4Fe-4S] cluster
  Evidence for the pathway: by sequence model
